MNXR180008: R05450_c

Reaction: NADH + (2-hydroxyphenyl)acetate + ADP + O2 = homogentisate + NAD(+) + H2O
Not balanced or not checked.
Compounds:
- NADH (MNXM10; chebi:57945), C21H27N7O14P2, charge -2, SMILES NC(=O)C1=CN([C@@H]2O[C@H](COP(=O)([O-])OP(=O)([O-])OC[C@H]3O[C@@H](N4C=NC5=C4N=CN=C5N)[C@H](O)[C@@H]3O)[C@@H](O)[C@H]2O)C=CC1
- (2-hydroxyphenyl)acetate (MNXM2160; chebi:62423), C8H7O3, charge -1, SMILES O=C([O-])CC1=CC=CC=C1O
- ADP (MNXM40333; chebi:456216), C10H12N5O10P2, charge -3, SMILES NC1=NC=NC2=C1N=CN2[C@@H]1O[C@H](COP(=O)([O-])OP(=O)([O-])[O-])[C@@H](O)[C@H]1O
- O2 (MNXM735438; chebi:15379), O2, charge 0, SMILES O=O
- homogentisate (MNXM345; chebi:16169), C8H7O4, charge -1, SMILES O=C([O-])CC1=CC(O)=CC=C1O
- NAD(+) (MNXM8; chebi:57540), C21H26N7O14P2, charge -1, SMILES NC(=O)C1=CC=C[N+]([C@@H]2O[C@H](COP(=O)([O-])OP(=O)([O-])OC[C@H]3O[C@@H](N4C=NC5=C4N=CN=C5N)[C@H](O)[C@@H]3O)[C@@H](O)[C@H]2O)=C1
- H2O (WATER; mnx:WATER), H2O, charge 0, SMILES [H]O[H]
EC numbers: 1.14.13.-

The same reaction in each source database:
- ModelSEED rxn31702 (R05450_c): NADH + O2 + ADP + 2-Hydroxyphenylacetate = H2O + NAD + Homogentisate
